Salvage pyrimidine deoxyribonucleotides

Organism: multiple species (generic pathway)
Source: PANTHER Pathway P02774

Pyrimidine deoxyribonucleotides can be synthesize in two ways: de novo biosynthesis and salvaging pathways. In salvaging pathways nucleosides and bases from RNA and DNA breakdown can reenter de novo pyrimidine deoxyribonucleotide biosynthesis.
Website=www.biocyc.org/Ecoli/Pathways/
Reference: Voet and Voet (textbook) Biochemistry

Steps (the source gives no order; links and order are inferred where one step's product is used by another):

(1) State transition
deoxycytidine + H2O → deoxyuridine + NH3
Enzyme or catalyst: Cytidine deaminase
Where:
  Cytidine deaminase: family of Homo sapiens ADAT2, CDA; Aquifex aeolicus VF5 tadA; Arabidopsis thaliana TADA; Bacillus subtilis subsp. subtilis str. 168 cdd, guaD, tadA; Bos taurus ADAT2; Bradyrhizobium diazoefficiens USDA 110 tadA; Caenorhabditis briggsae A0AAE9IRZ5; Caenorhabditis elegans cdd-1, cdd-2, gda-2, gda-1, JC8.4; Chlamydia trachomatis D/UW-3/CX yfhC; Deinococcus radiodurans R1 = ATCC 13939 = DSM 20539 DR_2177, tilS; Drosophila melanogaster CG5292, CG8353, CG8349, CG8360; Escherichia coli K-12 tadA; Halobacterium salinarum NRC-1 cda; Macaca mulatta ADAT2; Methanosarcina acetivorans C2A MA_3407; Mus musculus Adat2, Cda; Mycobacterium tuberculosis H37Rv cdd, tadA; Pan troglodytes CDA, ADAT2; Pyrobaculum aerophilum str. IM2 PAE0794; Rattus norvegicus Cda; Saccharomyces cerevisiae S288C CDD1, TAD2; Schizosaccharomyces pombe 972h- pcd1, tad2; Streptomyces coelicolor A3(2) SCO4974, SCO4889, tadA; Synechocystis sp. PCC 6803 substr. Kazusa tadA; Thermotoga maritima MSB8 TM_0846
Followed by: step 5, step 2

(2) State transition
deoxyuridine + PO4 → deoxyribose-1-phosphate + uracil
Enzyme or catalyst: Uracil phosphorylase
Where:
  Uracil phosphorylase: family of Bacillus subtilis subsp. subtilis str. 168 pdp; Deinococcus radiodurans R1 = ATCC 13939 = DSM 20539 DR_0443; Escherichia coli K-12 deoA; Methanocaldococcus jannaschii DSM 2661 MJ0667; Methanosarcina acetivorans C2A MA_3242; Mycobacterium tuberculosis H37Rv deoA; Streptomyces coelicolor A3(2) deoA; Thermotoga maritima MSB8 TM_1653
Followed by: step 3

(3) State transition
thymine + deoxyribose-1-phosphate → thymidine + PO4
Enzyme or catalyst: Thymidine phosphorylase
Where:
  Thymidine phosphorylase: family of Bacillus subtilis subsp. subtilis str. 168 pdp; Deinococcus radiodurans R1 = ATCC 13939 = DSM 20539 DR_0443; Escherichia coli K-12 deoA; Methanocaldococcus jannaschii DSM 2661 MJ0667; Methanosarcina acetivorans C2A MA_3242; Mycobacterium tuberculosis H37Rv deoA; Streptomyces coelicolor A3(2) deoA; Thermotoga maritima MSB8 TM_1653
Followed by: step 4, step 2

(4) State transition
thymidine + ATP → ADP + dTMP
Enzyme or catalyst: Thymidine kinase
Where:
  Thymidine kinase: family of Homo sapiens TK1; Arabidopsis thaliana TK1B, TK1A; Bacillus subtilis subsp. subtilis str. 168 tdk; Caenorhabditis briggsae A0AAE9JIL1; Caenorhabditis elegans thk-1; Deinococcus radiodurans R1 = ATCC 13939 = DSM 20539 tdk; Dictyostelium discoideum thyB; Escherichia coli K-12 tdk; Gallus gallus TK1; Halobacterium salinarum NRC-1 tdk; Leishmania major Q4QC75; Mus musculus Tk1; Pan troglodytes TK1; Pyrobaculum aerophilum str. IM2 tdk; Thermotoga maritima MSB8 tdk

(5) State transition
deoxyuridine + ATP → ADP + dUMP
Enzyme or catalyst: Deoxyuridine kinase
Where:
  Deoxyuridine kinase: family of Homo sapiens TK1; Arabidopsis thaliana TK1B, TK1A; Bacillus subtilis subsp. subtilis str. 168 tdk; Caenorhabditis briggsae A0AAE9JIL1; Caenorhabditis elegans thk-1; Deinococcus radiodurans R1 = ATCC 13939 = DSM 20539 tdk; Dictyostelium discoideum thyB; Escherichia coli K-12 tdk; Gallus gallus TK1; Halobacterium salinarum NRC-1 tdk; Leishmania major Q4QC75; Mus musculus Tk1; Pan troglodytes TK1; Pyrobaculum aerophilum str. IM2 tdk; Thermotoga maritima MSB8 tdk

Genes (3): ADAT2, CDA, TK1